MNXR201112: reaction in the MetaNetX namespace

Reaction: diphosphate (MNXM11) + alpha-acoradiene (MNXM89479) = (2Z,6Z)-farnesyl diphosphate (MNXM732546)
Mass and charge balanced.

The same reaction in each source database:
- Rhea 68512: (2Z,6Z)-farnesyl diphosphate = alpha-acoradiene + diphosphate
